# bmo-miR-281-3p

Organism: Bombyx mori
Source: miRTarBase
Content: experimentally tested microRNA to target interactions; genes are those of the organism named

Repressed targets with strong evidence (1):
- EcR (ecdysone receptor): Luciferase reporter assay (site gcgctgatccgtattcggtgaca, gcgctgatccgtattcggtgaga); PMID 23707601
